# Globoside GalGb3Cer (d18:0)

SwissLipids class SLM:000758223.
Synonyms: alpha-D-Gal-(1->3)-alpha-D-Gal-(1->4)-beta-D-Gal-(1->4)-beta-D-Glc-(1<->1')-N-acylsphinganine
Parent class: Globoside GalGb3Cer
Formula: C43H78NO23R
SMILES: [C@@H]1([C@@H]([C@H]([C@@H]([C@H](O1)CO)O[C@H]2[C@@H]([C@H]([C@H]([C@H](O2)CO)O[C@@H]3[C@@H]([C@H]([C@H]([C@H](O3)CO)O)O[C@@H]4[C@@H]([C@H]([C@H]([C@H](O4)CO)O)O)O)O)O)O)O)O)OC[C@@H]([C@@H](CCCCCCCCCCCCCCC)O)NC(=O)*
ChEBI: CHEBI:140744
Lipid structures in the class: 85